MNXR202175: reaction in the MetaNetX namespace

Reaction: (R)-salsolinol-1-carboxylate (MNXM1378601) + H2O (WATER) = dopamine (MNXM205) + pyruvate (MNXM23)
Mass and charge balanced.

The same reaction in each source database:
- Rhea 74855: dopamine + pyruvate = (R)-salsolinol-1-carboxylate + H2O
